A KEGG ortholog group

Reactions catalysed
Cellulose + H2O <=> Cellulose + Cellobiose (R02886)
Cellodextrin <=> Cellobiose (R11308)

Pathways
Starch and sucrose metabolism (map00500)
Metabolic pathways (map01100)
Two-component system (map02020)

Functional classification
Enzymes > 3. Hydrolases > 3.2  Glycosylases > 3.2.1  Glycosidases, i.e. enzymes that hydrolyse O- and S-glycosyl compounds > 3.2.1.91  cellulose 1,4-beta-cellobiosidase (non-reducing end)

The ortholog described above: cellulose 1,4-beta-cellobiosidase
KEGG ortholog K19668
Symbol: CBH2, cbhA
EC: 3.2.1.91

Cross-references
COG: COG5297
GO: 0016162
CAZy: GH6

References
Meinke A et al. Cellobiohydrolase A (CbhA) from the cellulolytic bacterium Cellulomonas fimi is a beta-1,4-exocellobiohydrolase analogous to Trichoderma reesei CBH II. Mol Microbiol 12:413-22 (1994) PMID:8065260
